Caption: Effect of Indoxyl sulfate in atherosclerosis. Schematic presentation of the Indoxyl sulfate pathway is linked to atherosclerosis. Tryptophan is metabolized by the gut microbiota into indole, and indole is absorbed into the circulation. In the liver, indole is metabolized to indoxyl sulfate. In chronic kidney disease and dysbiosis conditions, kidneys are incapable of clearing indoxyl sulfate. This results in the accumulation of indoxyl sulfate. Systemic inflammation caused by indoxyl sulfate can cause coronary calcification and chronic cardiovascular abnormalities, eventually leading to atherosclerosis.
Paper: Microbiota-Mediated Immune Regulation in Atherosclerosis. Sahar Eshghjoo, et al. Molecules. 2021 Jan;26(1):179. PMC7795654, Figure 3
Pathway figure: Effect of Indoxyl sulfate in atherosclerosis
